Organism: Bos taurus
Type: enzyme
General function: Involved in calcium ion binding

Associated metabolites
Calcium

Protein: Annexin 5 (gene ANXA5, UniProt A1L5B6, BMDBP02795)